Automatic matches of the figure's words to Homo sapiens gene names (unchecked): ZEB1, BRD4, EZH2, BMI1, PRC1, ME3, SLFN11, RAD51, ATM, USP7, POLE

Caption: (line 1) To control cell identity, BMI1 (a polycomb repressor complex 1 (PRC1) protein) increase monoubiquitinylation of H2AK119 to inhibit the transcription of differentiation-associated genes. To activate DNA repair, BMI1 ubiquitinylate histones next to DSB. It leads to local transcription inhibition and recruitment of (C-terminal binding protein) interacting protein (CtIP) to promote DNA end resection and homologous recombination (HR). (line2) To control cell identity, EZH2 (a PRC2 protein) increase H3K27me3 marks to inhibit the transcription of differentiation-associated genes. To activate DNA repair EZH2 promote HR though the downregulation of Schlafen11 gene expression (SLFN11, an DNA/RNA helicase), and increase H3K27me3 marks on histones neighboring the DSB to induce local transcription silencing. Moreover, EZH2 is also known to inhibit REV7, hence favoring the HR repair pathway choice. (line 3) To control cell identity, BRD4 (Bromodomain-containing protein 4) regulates the transcription of genes-related to stemness by promoting enhancer-promoter interaction. To activate DNA repair, BRD4 interact with BRG1 to increase histone eviction and bind to histones next to DSB favoring CtIP recruitment and HR repair activity. In addition, BARD4 binds super-enhancers with MED1 and TEAD, to promote the recruitment of Rad51 and DNA repair on high transcript loci (line 4) To control cell identity, ZEB1 (Zinc finger E-box binding homeobox 1) play as a major regulator of the epithelial-to-mesenchymal transition (EMT) program. To activate DNA repair, ZEB1 promote HR and inhibit Alt-EJ by regulating the gene expression of ATM and polθ. Moreover, ATM phosphorylation enhance ZEB1 interaction with USP7 and CHK1 to promote HR pathway activity. Created in BioRender. Mitoyan, L. (2025) https://BioRender.com/5je9jd0
Paper: The interplay of DNA damage, epigenetics and tumour heterogeneity in driving cancer cell fitness. Celia D. Rouault, et al. Nat Commun. 2025;16(NA). PMC12484684, F2
Pathway figure: Dual role of cell identity safe-guarders
